Pathway: AMP biosynthesis via salvage pathway
Organism: Caldanaerobacter subterraneus subsp. tengcongensis (strain DSM 15242 / JCM 11007 / NBRC 100824 / MB4) (Thermoanaerobacter tengcongensis)

Class: Purine metabolism

Sub-pathway: AMP from ADP
Step 1 of 1: Adenylate kinase, gene adk (TTE2271), UniProt Q8R7X4, EC 2.7.4.3
  AMP + ATP = 2 ADP [RHEA:12973]
  Location: Cytoplasm
  Function: Catalyzes the reversible transfer of the terminal phosphate group between ATP and AMP. Plays an important role in cellular energy homeostasis and in adenine nucleotide metabolism.
  Evidence for the pathway: by sequence model

Sub-pathway: AMP from adenine
Step 1 of 1: Adenine phosphoribosyltransferase, gene apt (TTE1194), UniProt Q8RAL9, EC 2.4.2.7
  AMP + diphosphate = 5-phospho-alpha-D-ribose 1-diphosphate + adenine [RHEA:16609]
  Location: Cytoplasm
  Evidence for the pathway: by sequence model
